Reaction: UDP-glucose:pyridoxine 5'-O-beta-D-glucosyltransferase
KEGG reaction R01912

[Equation]
UDP-glucose + Pyridoxine <=> UDP + 5'-O-beta-D-Glucosylpyridoxine

[Compounds]
* UDP (C00015, C9H14N2O12P2)
* UDP-glucose (C00029, C15H24N2O17P2)
* Pyridoxine (C00314, C8H11NO3)
* 5'-O-beta-D-Glucosylpyridoxine (C03996, C14H21NO8)

[Substrate-product pairs]
* UDP / UDP-glucose (RC00005)
* Pyridoxine / 5'-O-beta-D-Glucosylpyridoxine (RC00059)

[Enzymes]
* pyridoxine 5'-O-beta-D-glucosyltransferase (EC 2.4.1.160)

[Cross-references]
* RHEA: 20180
